MetJ regulon
Vibrio salmonicida LFI1238, RegPrecise 3

Biological process: Methionine metabolism; Methionine biosynthesis
Effector: S-adenosylmethionine
Regulator family: MetJ
Regulator locus tag: VSAL_I2746
Regulog: MetJ - Vibrionales
Regulator type: Transcription factor
Regulation mode: repressor
Size: 15 genes in 10 operons
Method: comparative genomics reconstruction; positions are relative to the first gene's start codon

Regulated operons:
Operon metF
  Sites: AGACATAT-(0)-AGACGTCC at -84 (score 7.2); AGACGTCC-(0)-AAACATGA at -76 (score 5.6)
  metF (VSAL_I2762): 5,10-methylenetetrahydrofolate reductase (EC 1.5.1.20)
Operon metN-metI-metQ
  Sites: ATACGTTT-(0)-AGCCGTCT at -179 (score 6.4); AGCCGTCT-(0)-AGACGTAA at -171 (score 6.8); AGACGTAA-(0)-AAATATCT at -163 (score 6.1)
  metN (VSAL_I0886): Methionine ABC transporter ATP-binding protein
  metI (VSAL_I0887): Methionine ABC transporter permease protein
  metQ (VSAL_I0888): Methionine ABC transporter substrate-binding protein
Operon metK
  Sites: GGCCGTCT-(0)-AGATGGAA at -101 (score 5.7); AAACGTAT-(0)-AGACTTAT at -69 (score 6.5)
  metK (VSAL_I0552): S-adenosylmethionine synthetase (EC 2.5.1.6)
Operon metA
  Sites: AGGAGTAT-(0)-AGACGTAT at -53 (score 6.4); AGACGTAT-(0)-AGAATGCT at -45 (score 7)
  metA (VSAL_I2499): Homoserine O-succinyltransferase (EC 2.3.1.46)
Operon metB-metL
  Sites: AGATATAT-(0)-AGACGTCT at -110 (score 7.8); AGACGTCT-(0)-AGAAGTAT at -102 (score 7.4); AGAAGTAT-(0)-TGACGTCT at -94 (score 7.1)
  metB (VSAL_I2747): Cystathionine gamma-synthase (EC 2.5.1.48)
  metL (VSAL_I2748): Aspartokinase (EC 2.7.2.4) / Homoserine dehydrogenase (EC 1.1.1.3)
Operon metH
  Site: AGACGTCT-(0)-AGATTTCT at -68 (score 7.8)
  metH (VSAL_I0442): 5-methyltetrahydrofolate--homocysteine methyltransferase (EC 2.1.1.13)
Operon metJ
  Sites: AGACGTCA-(0)-ATACTTCT at -109 (score 6.4); ATACTTCT-(0)-AGACGTCT at -101 (score 6.8); AGACGTCT-(0)-ATATATCT at -93 (score 6.9)
  metJ (VSAL_I2746): S-adenosylmethionine-responsive transcriptional repressor MetJ
Operon mtsA-mtsB-mtsC
  Site: AGCCGTCT-(0)-AGATGTAA at -92 (score 6.6)
  mtsA (VSAL_I1988): Substrate-specific component MtsA of methionine-regulated ECF transporter
  mtsB (VSAL_I1989): Duplicated ATPase component MtsB of energizing module of methionine-regulated ECF transporter
  mtsC (VSAL_I1990): Transmembrane component MtsC of energizing module of methionine-regulated ECF transporter
Operon csd
  Site: GGACATAT-(0)-GGATGTTT at -112 (score 6.3)
  csd (VSAL_II0879): Cysteine desulfurase (EC 2.8.1.7)
Operon metR
  Sites: AGCCGTTT-(0)-GGATGGCT at -205 (score 6.6); AGCCGTCT-(0)-AGATGTTT at -84 (score 7.6)
  metR (VSAL_I0860): Homocysteine-responsive transcriptional regulator of methionine metabolism, LysR family
